L-arabinan degradation in Aspergillus aculeatus

Class: Glycan metabolism

Member: Arabinan endo-1,5-alpha-L-arabinosidase A, gene abnA, UniProt Q9HFS9, EC 3.2.1.99
  Endohydrolysis of (1->5)-alpha-arabinofuranosidic linkages in (1->5)-arabinans.
  Location: Secreted
  Function: Endo-1,5-alpha-L-arabinanase involved in degradation of pectin. Its preferred substrate is linear 1,5-alpha-L-arabinan (By similarity).
